# F11
Organism: Homo sapiens

Complexes listed under this subunit:
- Coagulation factor XIa complex: F11 x2 [ComplexPortal, PDB; PMID 14755292, 31932224, 12524220; PDB:6twb, PDB:5qtx, PDB:4ty6, PDB:5q0f, PDB:2j8j, PDB:5qqo, PDB:7cj1, PDB:6twc]